Reaction: magnesium-protoporphyrin-IX 13-monomethyl ester,S-adenosyl-L-methionine:H2O oxidoreductase (hydroxylating)
KEGG reaction R11494

[Equation]
Magnesium protoporphyrin monomethyl ester + 3 S-Adenosyl-L-methionine + H2O <=> Divinylprotochlorophyllide + 3 5'-Deoxyadenosine + 3 H2O

[Compounds]
- H2O (C00001, H2O)
- S-Adenosyl-L-methionine (C00019, C15H22N6O5S)
- Magnesium protoporphyrin monomethyl ester (C04536, C35H34MgN4O4)
- 5'-Deoxyadenosine (C05198, C10H13N5O3)
- Divinylprotochlorophyllide (C11831, C35H30MgN4O5)

[Substrate-product pairs]
- Magnesium protoporphyrin monomethyl ester / Divinylprotochlorophyllide (RC03042)

[Enzymes]
- anaerobic magnesium-protoporphyrin IX monomethyl ester cyclase (EC 1.21.98.3)

[Comment]
- three-step reaction (see R06268+R06269+R06270)

[Cross-references]
- RHEA: 49099
